Disease: Giant cell arteritis
KEGG disease H01698
Also called: Temporal arteritis
Category: Immune system disease

Giant cell arteritis (GCA), also known as temporal arteritis, is a chronic and polygenic immune-mediated disease of unknown etiology. It is the most common form of vasculitis in individuals over the age of 50 in Western countries. It is characterized by inflammatory damage of the aorta and/or aortic branches, particularly the temporal artery, which can lead to severe complications such as blindness or cerebrovascular disorders. GCA is twice as common in women. It is frequently associated with polymyalgia rheumatica. Laboratory tests usually reveal high erythrocyte sedimentation rate (ESR), elevated levels of C-reactive protein (CRP) and other acute phase proteins, anemia of chronic disease, and thrombocytosis. Genetic association studies have described several genes that are associated with predisposition to GCA, including genes of immune-inflammatory pathways and genes of the HLA class I and II regions. The HLA-DRB1*04 alleles seem to be the most consistently associated genetic risk factors for GCA. Outside the HLA region, the most significant loci included PTPN22. Glucocorticoids are currently the mainstay of treatment for GCA but are associated with frequent adverse events. Tocilizumab, a humanised antihuman IL-6 receptor antibody, has been used successfully in several reports as a treatment of GCA.

[Drugs]
* Triamcinolone acetonide
* Dexamethasone
* Hydrocortisone sodium succinate
* Prednisolone sodium phosphate
* Methylprednisolone sodium succinate
* Methylprednisolone acetate
* Tocilizumab

[Parent group]
* Large-vessel vasculitis

[Classification]
* Human diseases in ICD-11 classification > 04 Diseases of the immune system > Nonorgan specific systemic autoimmune disorders > 4A44  Vasculitis

[Comment]
* See also H01465 Large-vessel vasculitis (LVV).

[Cross-references]
* ICD-11: 4A44.2
* ICD-10: M31.6
* MeSH: D013700
* OMIM: 187360

[References]
* Gracanin AG et al. Magnetic resonance imaging in the diagnosis and follow-up of giant cell arteritis: case report and review of literature. Eur J Rheumatol 2:125-128 (2015) PMID:27708947 [marker]
* Carmona FD et al. A large-scale genetic analysis reveals a strong contribution of the HLA class II region to giant cell arteritis susceptibility. Am J Hum Genet 96:565-80 (2015) doi:10.1016/j.ajhg.2015.02.009
* Evans J et al. Long-term efficacy and safety of tocilizumab in giant cell arteritis and large vessel vasculitis. RMD Open 2:e000137 (2016) PMID:26819753 [drug]
